# Molybdate/tungstate transport system
KEGG module M00423
Type: Structural complex Pathway ko02010 Brite ko02000 Comment Substrate: Tungsten [CPD: C00753 ], Molybdate [CPD: C06232 ] Reference module
This entry has been withdrawn from the current release.

Required orthologs, block by block:
Step 1: complex of molybdate/tungstate transport system substrate-binding protein (wtpA, K15495) + molybdate/tungstate transport system permease protein (wtpB, K15496) + molybdate/tungstate transport system ATP-binding protein (wtpC, K15497)

Logical definition:
K15495+K15496+K15497
